Curated chemical-gene interactions, Comparative Toxicogenomics Database
Organism: Homo sapiens

The compound analog results in increased phosphorylation of protein:
- BCL2 (PMID 14991574)

The compound results in decreased activity of protein:
- STS (PMID 11600235)

The compound analog results in increased expression of protein:
- TP53 (PMID 14991574)

Compound: estrone-3-O-sulfamate (MeSH C088768)
